Complex: IFP35-NMI complex
Species: Homo sapiens
Database: CORUM
Description: The authors show that IFP 35 is degraded in a proteasome-mediated process, and that a novel function of Nmi is to prevent IFP 35 degradation.
Functions: ubiquitin-dependent protein catabolic process; proteasome-mediated ubiquitin-dependent protein catabolic process
Purification: two hybrid; coimmunoprecipitation; molecular sieving
Reference: PMID 10950963

Subunits (2):
- IFI35 (interferon induced protein 35): Interferon-induced 35 kDa protein
- NMI (N-myc and STAT interactor): N-myc-interactor
